Reaction: NADH + 4alpha-hydroxymethyl-4beta-methyl-5alpha-cholest-7-en-3beta-ol + H(+) + O2 = 3beta-hydroxy-4beta-methyl-5alpha-cholest-7-ene-4alpha-carbaldehyde + NAD(+) + 2 H2O
Mass and charge balanced.
Compounds:
- NADH (MNXM10; chebi:57945), C21H27N7O14P2, charge -2, SMILES NC(=O)C1=CN([C@@H]2O[C@H](COP(=O)([O-])OP(=O)([O-])OC[C@H]3O[C@@H](N4C=NC5=C4N=CN=C5N)[C@H](O)[C@@H]3O)[C@@H](O)[C@H]2O)C=CC1
- 4alpha-hydroxymethyl-4beta-methyl-5alpha-cholest-7-en-3beta-ol (MNXM1370954; chebi:146140), C29H50O2, charge 0, SMILES CC(C)CCC[C@@H](C)[C@H]1CC[C@H]2C3=CC[C@H]4[C@](C)(CO)[C@@H](O)CC[C@]4(C)[C@H]3CC[C@]12C
- H(+) (MNXM1; mnx:PROTON), H, charge 1, SMILES [H+]
- O2 (MNXM735438; chebi:15379), O2, charge 0, SMILES O=O
- 3beta-hydroxy-4beta-methyl-5alpha-cholest-7-ene-4alpha-carbaldehyde (MNXM726155; chebi:16286), C29H48O2, charge 0, SMILES CC(C)CCC[C@@H](C)[C@H]1CC[C@H]2C3=CC[C@H]4[C@](C)(C=O)[C@@H](O)CC[C@]4(C)[C@H]3CC[C@]12C
- NAD(+) (MNXM8; chebi:57540), C21H26N7O14P2, charge -1, SMILES NC(=O)C1=CC=C[N+]([C@@H]2O[C@H](COP(=O)([O-])OP(=O)([O-])OC[C@H]3O[C@@H](N4C=NC5=C4N=CN=C5N)[C@H](O)[C@@H]3O)[C@@H](O)[C@H]2O)=C1
- H2O (WATER; mnx:WATER), H2O, charge 0, SMILES [H]O[H]

The same reaction in each source database:
- ModelSEED: NADH + O2 + H+ + 4beta-Hydroxymethyl-4alpha-methyl-5alpha-cholest-7-en-3beta-ol = 2 H2O + NAD + 3beta-Hydroxy-4beta-methyl-5alpha-cholest-7-ene-4alpha-carbaldehyde

Names: 4beta-hydroxymethyl-4alpha-methyl-5alpha-cholest-7-en-3beta-ol,NADH:oxygen oxidoreductase (hydroxylating); 4,4-dimethyl-5alpha-cholest-7-en-3beta-ol,NAD(P)H:oxygen oxidoreductase (hydroxylating); 4,4-dimethyl-5alpha-cholest-7-en-3beta-ol,hydrogen-donor:oxygen oxidoreductase (hydroxylating); 4-methylsterol oxidase; 4beta-hydroxymethyl-4alpha-methyl-5alpha-cholest-7-en-3beta-; R05733; methylsterol hydroxylase; methylsterol monooxygenase; ol,NADH:oxygen oxidoreductase (hydroxylating)
EC numbers: 1.14.13.72 (Transferred entry: 1.14.18.9)
Source identifiers: ModelSEED rxn03998
MetaNetX MNXR149299
